Glycolysis in Aeromonas hydrophila

Class: Carbohydrate degradation

Sub-pathway: pyruvate from D-glyceraldehyde 3-phosphate
Step 4 of 5: Enolase, gene eno, UniProt Q8GE63, EC 4.2.1.11
  (2R)-2-phosphoglycerate => phosphoenolpyruvate + H2O [RHEA:10164] PMID:12668143
  Cofactors: Mg(2+)
  Location: Cell inner membrane. Cell outer membrane. Cytoplasm. Secreted. Cell surface
  Function: Catalyzes the reversible conversion of 2-phosphoglycerate (2-PG) into phosphoenolpyruvate (PEP) (PubMed:12668143, PubMed:19270100). It is essential for the degradation of carbohydrates via glycolysis.
  Function: 'Moonlights' as a plasminogen receptor and plasmin activator. Binds host (human) plasminogen in vitro (PubMed:12668143). Binds human plasmin and plasminogen on the cell surface; enhances the activity of host tissue-specific plasminogen activator (tPA) (PubMed:19270100). Plasmin bound to bacteria is partially protected from its physiological inhibitor alpha-2AP (SERPINF2) (PubMed:19270100).
  Evidence for the pathway: by sequence model
